Polypeptide chain elongation in Mycobacterium leprae (strain Br4923)

Class: Protein biosynthesis

Member: Elongation factor P, gene efp (MLBr00522), UniProt B8ZUK6
  Location: Cytoplasm
  Function: Involved in peptide bond synthesis. Stimulates efficient translation and peptide-bond synthesis on native or reconstituted 70S ribosomes in vitro. Probably functions indirectly by altering the affinity of the ribosome for aminoacyl-tRNA, thus increasing their reactivity as acceptors for peptidyl transferase.
  Evidence for the pathway: by sequence model
